tRNA-Containing-N2-Methylguanine-26 (cpd28560) in ModelSEED biochemistry

formula C11H13N5O11P2R2, charge -2; SMILES *OP(=O)([O-])OC[C@H]1O[C@@H](n2cnc3c(=O)[nH]c(NC)nc32)[C@H](O)[C@@H]1OP(=O)([O-])O*

Synonyms: an N2-methylguanine26 in tRNA

MetaCyc tRNA-Containing-N2-Methylguanine-26

Formed in:
- S-Adenosyl-L-methionine + Guanine26-in-tRNA <=> S-Adenosyl-homocysteine + H+ + tRNA-Containing-N2-Methylguanine-26 (rxn22833, EC 2.1.1.216)
Consumed in:
- S-Adenosyl-L-methionine + tRNA-Containing-N2-Methylguanine-26 <=> S-Adenosyl-homocysteine + H+ + tRNA-Containing-N2-dimethylguanine-26 (rxn22834, EC 2.1.1.216)